beta-D-Mannose (cpd01490) in ModelSEED biochemistry

formula C6H12O6, charge 0, mass 180.0; SMILES OC[C@H]1O[C@@H](O)[C@@H](O)[C@@H](O)[C@@H]1O; InChIKey WQZGKKKJIJFFOK-RWOPYEJCSA-N

Synonyms: WURCS=2.0/1,1,0/[a1122h-1b_1-5]/1/; beta-D-mannopyranose

KEGG C02209; MetaCyc CPD-12601; ChEBI 28563

Formed in:
- H2O + Dolichyl phosphate D-mannose <=> H+ + beta-D-Mannose + Dolichyl phosphate (rxn15178, EC 3.1.4.49)
- H2O + 1,4-beta-D-Mannan <=> 2 beta-D-Mannose (rxn15184, EC 3.2.1.25)
- O2 + D-Mannitol => H2O2 + beta-D-Mannose (rxn15548, EC 1.1.3.40)
- NAD + D-Mannitol <=> NADH + H+ + beta-D-Mannose (rxn15659, EC 1.1.1.255)
- H2O + beta-D-Mannoside <=> beta-D-Mannose + ROH (rxn15767, EC 3.2.1.25)
- H2O + Beta-D-Mannosides <=> beta-D-Mannose + RH (rxn17952, EC 3.2.1.25)
- H2O [inside] + ATP [inside] + beta-D-Mannose [outside] => ADP [inside] + Phosphate [inside] + H+ [inside] + beta-D-Mannose [inside] (rxn18401, EC 3.6.3.17)
- H2O => beta-D-Mannose (rxn35563, EC 3.2.1.137)
- beta-D-Mannose [outside] <=> beta-D-Mannose [inside] (rxn38517)
- 3 H2O + Man8GlcNAc2-protein-A123B13 <=> 3 beta-D-Mannose + Mannosyl5-N-Glycans (rxn40697, EC 3.2.1.113)
- H2O + Man9GlcNAc2-proteins <=> beta-D-Mannose + Man8GlcNAc2-protein-A123B23 (rxn41618)
- H2O + Man7GlcNAc2-protein-A123B1 <=> beta-D-Mannose + Man6GlcNAc2-protein-A123 (rxn41631)
- H2O + Man8-GlcNAc2-protein-A123B12 <=> beta-D-Mannose + Man7GlcNAc2-protein-A123B2 (rxn41872)
- H2O + Man8GlcNAc2-protein-A123B13 <=> beta-D-Mannose + Man7GlcNAc2-protein-A123B1 (rxn42853)
- H2O + Man9GlcNAc2-proteins <=> beta-D-Mannose + Man8GlcNAc2-protein-A123B13 (rxn42895, EC 3.2.1.as)
- 4 H2O + Man9GlcNAc2-proteins <=> 4 beta-D-Mannose + Mannosyl5-N-Glycans (rxn43017)
- H2O + Beta-D-Mannosides <=> Alcohol + beta-D-Mannose (rxn43165, EC 3.2.1.25)
- H2O + Man8-GlcNAc2-protein-A123B12 <=> beta-D-Mannose + Man7GlcNAc2-protein-A12B12 (rxn43318)
- H2O + Man8GlcNAc2-protein-A123B23 <=> beta-D-Mannose + Man7GlcNAc2-protein-A123B2 (rxn44052)
- D-Mannose <=> beta-D-Mannose (rxn44144)
- H2O + Man8GlcNAc2-protein-A123B13 <=> beta-D-Mannose + Man7GlcNAc2-protein-A123B3 (rxn44570, EC 3.2.1.at)
- H2O + Man7GlcNAc2-protein-A123B1 <=> beta-D-Mannose + Man6GlcNAc2-protein-A12B1 (rxn45146)
- H2O + Man7GlcNAc2-protein-A123B2 <=> beta-D-Mannose + Man6-GlcNAc2-protein-A12B2 (rxn45199)
- H2O + Man7GlcNAc2-protein-A123B3 <=> beta-D-Mannose + Man6GlcNAc2-protein-A123 (rxn46428)
- H2O + Man6-GlcNAc2-protein-A12B2 <=> beta-D-Mannose + Mannosyl5-N-Glycans (rxn47446)
- H2O + Man9GlcNAc2-proteins <=> beta-D-Mannose + Man8-GlcNAc2-protein-A123B12 (rxn47475)
- H2O + Man6GlcNAc2-protein-A12B1 <=> beta-D-Mannose + Mannosyl5-N-Glycans (rxn47484)
- H2O + Man7GlcNAc2-protein-A12B12 <=> beta-D-Mannose + Man6-GlcNAc2-protein-A12B2 (rxn47678)
- H2O + Man6GlcNAc2-protein-A123 <=> beta-D-Mannose + Mannosyl5-N-Glycans (rxn47694)
- H2O + N(4)-(alpha-D-Man-(1->2)-alpha-D-Man-(1->2)-alpha-D-Man-(1->3)-[alpha-D-Man-(1->2)-alpha-D-Man-(1->3)-[alpha-D-Man-(1->2)-alpha-D-Man-(1->6)]-alpha-D-Man-(1->6)]-beta-D-Man-(1->4)-beta-D-GlcNAc-(1->4)-alpha-D-GlcNAc)-L-asparaginyl-[protein] (N-glucan mannose isomer 9A1,2,3B1,2,3) <=> beta-D-Mannose + N(4)-(alpha-D-Man-(1->2)-alpha-D-Man-(1->2)-alpha-D-Man-(1->3)-[alpha-D-Man-(1->3)-[alpha-D-Man-(1->2)-alpha-D-Man-(1->6)]-alpha-D-Man-(1->6)]-beta-D-Man-(1->4)-beta-D-GlcNAc-(1->4)-alpha-D-GlcNAc)-L-asparaginyl-[protein] (N-glucan mannose isomer 8A1,2,3B1,3) (rxn54006)
- 4 H2O + N(4)-(alpha-D-Man-(1->2)-alpha-D-Man-(1->2)-alpha-D-Man-(1->3)-[alpha-D-Man-(1->2)-alpha-D-Man-(1->3)-[alpha-D-Man-(1->2)-alpha-D-Man-(1->6)]-alpha-D-Man-(1->6)]-beta-D-Man-(1->4)-beta-D-GlcNAc-(1->4)-alpha-D-GlcNAc)-L-asparaginyl-[protein] (N-glucan mannose isomer 9A1,2,3B1,2,3) <=> 4 beta-D-Mannose + N(4)-(alpha-D-Man-(1->3)-[alpha-D-Man-(1->3)-[alpha-D-Man-(1->6)]-alpha-D-Man-(1->6)]-beta-D-Man-(1->4)-beta-D-GlcNAc-(1->4)-beta-D-GlcNAc)-L-asparaginyl-[protein] (N-glucan mannose isomer 5A1,2) (rxn54007)
- H2O + N(4)-(alpha-D-Man-(1->2)-alpha-D-Man-(1->2)-alpha-D-Man-(1->3)-[alpha-D-Man-(1->2)-alpha-D-Man-(1->3)-[alpha-D-Man-(1->2)-alpha-D-Man-(1->6)]-alpha-D-Man-(1->6)]-beta-D-Man-(1->4)-beta-D-GlcNAc-(1->4)-alpha-D-GlcNAc)-L-asparaginyl-[protein] (N-glucan mannose isomer 9A1,2,3B1,2,3) <=> beta-D-Mannose + N(4)-{alpha-D-Man-(1->2)-alpha-D-Man-(1->3)-[alpha-D-Man-(1->2)-alpha-D-Man-(1->3)-[alpha-D-Man-(1->2)-alpha-D-Man-(1->6)]-alpha-D-Man-(1->6)]-beta-D-Man-(1->4)-beta-D-GlaNAc-(1->4)-beta-D-GlcNAc}-L-asparaginyl-[protein] (N-glucan mannose isomer 8A1,2,3B1,2) (rxn54008)
- H2O + N(4)-{alpha-D-Man-(1->2)-alpha-D-Man-(1->3)-[alpha-D-Man-(1->2)-alpha-D-Man-(1->3)-[alpha-D-Man-(1->2)-alpha-D-Man-(1->6)]-alpha-D-Man-(1->6)]-beta-D-Man-(1->4)-beta-D-GlaNAc-(1->4)-beta-D-GlcNAc}-L-asparaginyl-[protein] (N-glucan mannose isomer 8A1,2,3B1,2) <=> beta-D-Mannose + N(4)-(alpha-D-Man-(1->2)-alpha-D-Man-(1->3)-[alpha-D-Man-(1->2)-alpha-D-Man-(1->3)-[alpha-D-Man-(1->6)]-alpha-D-Man-(1->6)]-beta-D-Man-(1->4)-beta-D-GlcNAc-(1->4)-beta-D-GlcNAc)-L-asparaginyl-[protein] (N-glucan mannose isomer 7A1,2,3B2) (rxn54009)
- H2O + N(4)-(alpha-D-Man-(1->2)-alpha-D-Man-(1->3)-[alpha-D-Man-(1->2)-alpha-D-Man-(1->3)-[alpha-D-Man-(1->6)]-alpha-D-Man-(1->6)]-beta-D-Man-(1->4)-beta-D-GlcNAc-(1->4)-beta-D-GlcNAc)-L-asparaginyl-[protein] (N-glucan mannose isomer 7A1,2,3B2) <=> beta-D-Mannose + N(4)-(alpha-D-Man-(1->3)-[alpha-D-Man-(1->2)-alpha-D-Man-(1->3)-[alpha-D-Man-(1->6)]-alpha-D-Man-(1->6)]-beta-D-Man-(1->4)-beta-D-GlcNAc-(1->4)-beta-D-GlcNAc)-L-asparaginyl-[protein] (N-glucan mannose isomer 6A1,2B2) (rxn54010)
- H2O + N(4)-(alpha-D-Man-(1->3)-[alpha-D-Man-(1->2)-alpha-D-Man-(1->3)-[alpha-D-Man-(1->6)]-alpha-D-Man-(1->6)]-beta-D-Man-(1->4)-beta-D-GlcNAc-(1->4)-beta-D-GlcNAc)-L-asparaginyl-[protein] (N-glucan mannose isomer 6A1,2B2) <=> beta-D-Mannose + N(4)-(alpha-D-Man-(1->3)-[alpha-D-Man-(1->3)-[alpha-D-Man-(1->6)]-alpha-D-Man-(1->6)]-beta-D-Man-(1->4)-beta-D-GlcNAc-(1->4)-beta-D-GlcNAc)-L-asparaginyl-[protein] (N-glucan mannose isomer 5A1,2) (rxn54011)
- 3 H2O + N(4)-(alpha-D-Man-(1->2)-alpha-D-Man-(1->2)-alpha-D-Man-(1->3)-[alpha-D-Man-(1->3)-[alpha-D-Man-(1->2)-alpha-D-Man-(1->6)]-alpha-D-Man-(1->6)]-beta-D-Man-(1->4)-beta-D-GlcNAc-(1->4)-alpha-D-GlcNAc)-L-asparaginyl-[protein] (N-glucan mannose isomer 8A1,2,3B1,3) <=> 3 beta-D-Mannose + N(4)-(alpha-D-Man-(1->3)-[alpha-D-Man-(1->3)-[alpha-D-Man-(1->6)]-alpha-D-Man-(1->6)]-beta-D-Man-(1->4)-beta-D-GlcNAc-(1->4)-beta-D-GlcNAc)-L-asparaginyl-[protein] (N-glucan mannose isomer 5A1,2) (rxn54012)
- H2O + N(4)-(alpha-D-Man-(1->2)-alpha-D-Man-(1->2)-alpha-D-Man-(1->3)-[alpha-D-Man-(1->3)-[alpha-D-Man-(1->2)-alpha-D-Man-(1->6)]-alpha-D-Man-(1->6)]-beta-D-Man-(1->4)-beta-D-GlcNAc-(1->4)-alpha-D-GlcNAc)-L-asparaginyl-[protein] (N-glucan mannose isomer 8A1,2,3B1,3) <=> beta-D-Mannose + N(4)-(alpha-D-Man-(1->2)-alpha-D-Man-(1->3)-[alpha-D-Man-(1->3)-[alpha-D-Man-(1->6)]-alpha-D-Man-(1->2)-alpha-D-Man-(1->6)]-beta-D-Man-(1->4)-beta-D-GlcNAc-(1->4)-beta-D-GlcNAc)-L-asparaginyl-[protein] (N-glucan mannose isomer 7A1,2,3B1) (rxn54013)
- H2O + N(4)-(alpha-D-Man-(1->2)-alpha-D-Man-(1->3)-[alpha-D-Man-(1->3)-[alpha-D-Man-(1->6)]-alpha-D-Man-(1->2)-alpha-D-Man-(1->6)]-beta-D-Man-(1->4)-beta-D-GlcNAc-(1->4)-beta-D-GlcNAc)-L-asparaginyl-[protein] (N-glucan mannose isomer 7A1,2,3B1) <=> beta-D-Mannose + N(4)-(alpha-D-Man-(1->2)-alpha-D-Man-(1->3)-[alpha-D-Man-(1->3)-[alpha-D-Man-(1->6)]-alpha-D-Man-(1->6)]-beta-D-Man-(1->4)-beta-D-GlcNAc-(1->4)-beta-D-GlcNAc)-L-asparaginyl-[protein] (N-glucan mannose isomer 6A1,2,3) (rxn54014)
- H2O + N(4)-(alpha-D-Man-(1->2)-alpha-D-Man-(1->3)-[alpha-D-Man-(1->3)-[alpha-D-Man-(1->6)]-alpha-D-Man-(1->6)]-beta-D-Man-(1->4)-beta-D-GlcNAc-(1->4)-beta-D-GlcNAc)-L-asparaginyl-[protein] (N-glucan mannose isomer 6A1,2,3) <=> beta-D-Mannose + N(4)-(alpha-D-Man-(1->3)-[alpha-D-Man-(1->3)-[alpha-D-Man-(1->6)]-alpha-D-Man-(1->6)]-beta-D-Man-(1->4)-beta-D-GlcNAc-(1->4)-beta-D-GlcNAc)-L-asparaginyl-[protein] (N-glucan mannose isomer 5A1,2) (rxn54015)
- H2O + N(4)-(alpha-D-Man-(1->2)-alpha-D-Man-(1->2)-alpha-D-Man-(1->3)-[alpha-D-Man-(1->3)-[alpha-D-Man-(1->2)-alpha-D-Man-(1->6)]-alpha-D-Man-(1->6)]-beta-D-Man-(1->4)-beta-D-GlcNAc-(1->4)-alpha-D-GlcNAc)-L-asparaginyl-[protein] (N-glucan mannose isomer 8A1,2,3B1,3) <=> beta-D-Mannose + N(4)-(alpha-D-Man-(1->2)-alpha-D-Man-(1->2)-alpha-D-Man-(1->3)-[alpha-D-Man-(1->3)-[alpha-D-Man-(1->6)]-alpha-D-Man-(1->6)]-beta-D-Man-(1->4)-beta-D-GlcNAc-(1->4)-beta-D-GlcNAc)-L-asparaginyl-[protein] (N-glucan mannose isomer 7A1,2,3B3) (rxn54016)
Consumed in:
- beta-D-Mannose <=> D-Fructose (rxn15086, EC 5.3.1.7)
- ATP + beta-D-Mannose <=> ADP + H+ + D-mannose-6-phosphate (rxn15174, EC 2.7.1.1)
- ITP + beta-D-Mannose <=> H+ + IDP + D-mannose-6-phosphate (rxn15176, EC 2.7.1.1)
- dATP + beta-D-Mannose <=> H+ + dADP + D-mannose-6-phosphate (rxn15181, EC 2.7.1.1)
- beta-D-Mannose + Protein N-pros-phosphohistidine <=> D-mannose-6-phosphate + Protein histidine (rxn15351, EC 2.7.1.69)
- beta-D-Mannose + Acyl phosphate <=> Carboxylic acid + D-mannose-6-phosphate (rxn15732, EC 2.7.1.61)
- H+ [inside] + beta-D-Mannose [outside] + PTSH-PHOSPHORYLATED [inside] <=> Protein-Histidines [inside] + beta-D-mannopyranose 6-phosphate [inside] (rxn40943, EC 2.7.1.191)
- beta-D-Mannose + an inositol-1-phosphophytoceramide <=> H2O + a mannosylinositol-1-phosphophytoceramide (rxn50211)
- beta-D-Mannose <=> beta-D-Glucose (rxn55982)